EC 3.1.3.26: 4-phytase (BRENDA) (part 9 of 14)

Variants (continued):
- H61E (t1/2 at 49°C increases from 53 min for the wild-type enzyme to 54 min for the mutant enzyme); Aspergillus terreus [Jermutus 2001]
- K300D (specific activity of the mutant enzyme is substantially lowered. The ratio of activity at pH 6 to activity at pH 4 that is 3.29 for the wild-type enzyme is lowered to 1.71); Aspergillus niger [Mullaney 2002]
- K300E (mutation results in an increase of the hydrolysis of phythic acid of 56% and 19% at pH 4.0 and pH 5.0 at 37°C respectively. The ratio of activity at pH 6 to activity at pH 4 that is 3.29 for the wild-type enzyme is lowered to 1.74); Aspergillus niger [Mullaney 2002]
- K300E/K301E (greater improvement in relative activity at pH 3.5 and lower specific activity than the wild type enzyme); Aspergillus niger [Kim 2006]
- K300R (specific activity of the mutant enzyme is substantially lowered. The ratio of activity at pH 6 to activity at pH 4 that is 3.29 for the wild-type enzyme is lowered to 1.81); Aspergillus niger [Mullaney 2002]
- K300T (specific activity of the mutant enzyme is substantially lowered. The ratio of activity at pH 6 to activity at pH 4 that is 3.29 for the wild-type enzyme is lowered to 1.68); Aspergillus niger [Mullaney 2002]
- K301E (increased activity compared to the wild type enzyme); Aspergillus niger [Kim 2006]
- K68A (mutation decreases the pH optimum with phytate as substrate by 0.5 to 1.0 unit, with either no change or even a slight increase in maximum specific activity); Aspergillus fumigatus [Tomschy 2002]
- K76E (turnover number of mutant enzyme is 0.26% of that of the wild-type enzyme); Bacillus amyloliquefaciens [Oh 2001]
- K76R (turnover number of mutant enzyme is 0.3% of that of the wild-type enzyme); Bacillus amyloliquefaciens [Oh 2001]
- K91A (decreased activity compared to the wild type enzyme); Aspergillus niger [Kim 2006]
- K91E (increased activity compared to the wild type enzyme); Aspergillus niger [Kim 2006]
- K94E (decreased activity compared to the wild type enzyme); Aspergillus niger [Kim 2006]
- K94E/K300E/K301E (greater improvement in relative activity at pH 3.5 and lower specific activity than the wild type enzyme); Aspergillus niger [Kim 2006]
- L162A (site-directed mutagenesis, the mutant shows reduced catalytic activity but increased thermal stability compared to the wild-type enzyme); Yersinia kristensenii [Niu 2017]
- L162G (site-directed mutagenesis, the mutant shows reduced catalytic activity but increased thermal stability compared to the wild-type enzyme); Yersinia kristensenii [Niu 2017]
- L162V (site-directed mutagenesis, the mutant shows reduced catalytic activity but increased thermal stability compared to the wild-type enzyme); Yersinia kristensenii [Niu 2017]
- L99A (site-directed mutagenesis, the mutant shows reduced catalytic activity but increased thermal stability compared to the wild-type enzyme); Yersinia kristensenii [Niu 2017]
- L99A/L162G (site-directed mutagenesis, the mutant shows reduced catalytic activity but increased thermal stability compared to the wild-type enzyme); Yersinia kristensenii [Niu 2017]
- L99A/L162G/L230G (site-directed mutagenesis, the mutant shows reduced catalytic activity but increased thermal stability compared to the wild-type enzyme); Yersinia kristensenii [Niu 2017]
- Q27A (1.1fold increase in specific activity with phytate at pH 5.0 compared to wild-type enzyme. The pH-activity profile resembles that of wild-type enzyme with slight increases below pH 4.0 and around pH 6.5); Aspergillus fumigatus [Tomschy 2000b]
- Q27G (2.3fold increase in specific activity with phytate at pH 5.0 compared to wild-type enzyme.Increase in specific activity is almost constant over entire pH-range, pH 4-8); Aspergillus fumigatus [Tomschy 2000b]
- Q27I (3.1fold increase in specific activity with phytate at pH 5.0 compared to wild-type enzyme. Remarkable increase in specific activity around pH 6.5, while having no or only a modest effect in the more acidic pH range. The shape of the pH-profile strongly resembles that of Aspergillus terreus - which also has Leu at postion 27); Aspergillus fumigatus [Tomschy 2000b]
- Q27L (3.4fold increase in specific activity with phytate at pH 5.0 compared to wild-type enzyme. Remarkable increase in specific activity around pH 6.5, while having no or only a modest effect in the more acidic pH range. The shape of the pH-profile strongly resembles that of Aspergillus terreus - which also has Leu at postion 27); Aspergillus fumigatus [Tomschy 2000b]
- Q27L (mutation increases the specific activity mainly around pH 6.5, while the increase is much smaller in the pH range 2 to 5, the pH that seems most relevant for maximal performance of the enzyme in animals. Decreasing the negative surface charge of the Aspergillus fumigatus Q27L phytase mutant by glycinamidylation of the surface carboxy groups (of Asp and Glu residues) lowers the pH-optimum by ca. 0.5 unit but also results in 70-75% inactivation of the enzyme); Aspergillus fumigatus [Tomschy 2002]
- Q27N (1.7fold increase in specific activity with phytate at pH 5.0 compared to wild-type enzyme. Increase in specific activity is almost constant over entire pH-range, pH 4-8); Aspergillus fumigatus [Tomschy 2000b]
- Q27P (1.7fold decrease in specific activity with phytate at pH 5.0 compared to wild-type enzyme. Mutant enzyme has a pronounced tendency to aggregate and precipitate); Aspergillus fumigatus [Tomschy 2000b]
- Q27S (1.9fold increase in specific activity with phytate at pH 5.0 compared to wild-type enzyme); Aspergillus fumigatus [Tomschy 2000b]
- Q27T (2.8fold increase in specific activity with phytate at pH 5.0 compared to wild-type enzyme. Increase in specific activity over the entire pH-range, pH 4-8); Aspergillus fumigatus [Tomschy 2000b]
- Q27V (1.3fold increase in specific activity with phytate at pH 5.0 compared to wild-type enzyme); Aspergillus fumigatus [Tomschy 2000b]
- Q50L (increased activity compared to the wild type enzyme); Aspergillus niger [Kim 2006]
- Q50P (increased activity compared to the wild type enzyme); Aspergillus niger [Kim 2006]
- Q84W/Y277D/W68E/K97C/R181Y/N226C/A95P/S168E (highly active phytase with no loss of activity after heating at 62°C for 1 h and 27% of its initial activity after 10 min at 85°C, which is a significant improvement over the appA parental phytase. The mutant enzyme also shows a 3.5fold enhancement in gastric stability); Escherichia coli [Garrett 2004]
- R122E (turnover number of mutant enzyme is 48.81% of that of the wild-type enzyme); Bacillus amyloliquefaciens [Oh 2001]
- R122K (turnover number of mutant enzyme is 17.11% of that of the wild-type enzyme); Bacillus amyloliquefaciens [Oh 2001]
- R297Q (mutant enzyme from strain T213, about 3fold increase in activity); Aspergillus niger [Tomschy 2000a]
- S140Y/D141G (mutation decreases the pH optimum with phytate as substrate by 0.5 to 1.0 unit, with either no change or even a slight increase in maximum specific activity); Aspergillus fumigatus [Tomschy 2002]
- S392F (site-directed mutagenesis, three-dimensional structure analysis, modeling, and comparison to wild-type structure. The mutant phytase shows 12.8%, 9.6% and 10.3% higher phytase activity at pH 6, 7 and 8, respectively, compared to wild-type enzyme, and the mutant enzymes shows thermostability improvement of 74% and 78.4% at 80°C and 90°C, respectively, compared to wild-type); Escherichia coli [Fakhravar 2018]
- T101C/A229C/S307C/V352C/M364C/F398C (enhancing the thermal resistance of the acidobacteria-derived phytase by engineering of disulfide bridges, construction of engineered mutant rPhyA6DB by site-directed mutagenesis, overview); uncultured bacterium [Tan 2016]
- T308A (5% of the specific activity of wild-type); Hafnia alvei [Ariza 2013]
- V162L (site-directed mutagenesis, the mutant shows increased sensitivity to pepsin in contrast to the less sensitive wild-type enzyme); Yersinia rohdei [Niu 2017]
- Y159A (turnover number of mutant enzyme is 0.19% of that of the wild-type enzyme); Bacillus amyloliquefaciens [Oh 2001]
- Y159A (turnover number of mutant enzyme is 0.37% of that of the wild-type enzyme); Bacillus amyloliquefaciens [Oh 2001]
- Y159F (inactive mutant enzyme); Bacillus amyloliquefaciens [Oh 2001]
- Y282H (mutation increases the activity of the enzyme at pH 2.8-3.4. Mutation decreases the relative activity at pH values of above 6.3); Aspergillus fumigatus [Tomschy 2002]

Subunits:
- AppAS contains three potential sites of N-glycosylation, a putative signal peptide of 22 amino acids at N-terminal end and 8 cysteine residues among which 99-130, 200-210, 404-413 are the most possible disulfide bond pairs. The calculated molecular mass of the protein with and without the signal sequence are about 47 and 45 kDa, respectively; Shigella sp. CD2 [Pal Roy 2016]
- SDS-PAGE gives two broad bands in the regions 73000 Da and 100000 Da; Aspergillus ficuum [Ullah 2002]
- a broad proptein band of 85000-100000 Da is observed after SDS-PAGE; Aspergillus fumigatus [Ullah 2000]
- a broad protein band of 85000-100000 Da is observed after SDS-PAGE; Aspergillus ficuum [Ullah 2000]
- molecular modeling using the crystal structure, overview; Escherichia coli [Fu 2011]
- three-dimensional structural model, overview; uncultured bacterium [Tan 2016]
- x * 158000, SDS-PAGE; Vigna radiata var. radiata [Maiti 1974]
- x * 36500, SDS-PAGE; Bacillus subtilis [Vohra 2003]
- x * 37500, calculated from cDNA; Brevundimonas sp. Gc-2-c [Huang 2009]
- x * 40000, about, SDS-PAGE; Priestia aryabhattai [Pal Roy 2017]
- x * 43250, SDS_PAGE; Loigolactobacillus coryniformis [Demir 2018]
- x * 44000, SDS-PAGE; Bacillus subtilis [Tye 2002]
- x * 45000, SDS-PAGE; Pseudomonas syringae [Cho 2003]
- x * 45741, mass spectrometry; uncultured bacterium [Tan 2016]
- x * 47000, SDS-PAGE; Bacillus licheniformis, Citrobacter braakii [Tye 2002, Kim 2003]
- x * 54000, SDS-PAGE; Ceriporia sp. [Lassen 2001]
- x * 59000, SDS-PAGE; Agrocybe pediades, Ceriporia sp. [Lassen 2001]
- x * 59000-65000, recombinant glycosylated enzyme from Pichia pastoris, SDS-PAGE, x * 45000, recombinant deglycosylated enzyme from Pichia pastoris, SDS-PAGE; Shigella sp. CD2 [Pal Roy 2016]
- x * 62000, SDS-PAGE; Trametes pubescens [Lassen 2001]
- x * 63000, about, sequence calculation; Rhodotorula mucilaginosa [Yu 2015]
- x * 63000, recombinant His-tagged enzyme, SDS-PAGE, x * 47750, sequence calculation; Prevotella ruminicola [Mootapally 2016]
- x * 65000, SDS-PAGE; Penicillium simplicissimum, Penicillium oxalicum [Tseng 2000, Kim 2015]
- x * 65000, SDS-PAGE, x * 50481, sequence calculation; Penicillium oxalicum [Lee 2015]
- x * 66000, the enzyme may be a 3-phytase, EC 3.1.3.8, or a 6-phytase, EC 3.1.3.26. The product of the hydrolysis of myo-inositol hexakisphosphate i.e. myo-inositol 1,2,3,4,5-pentakisphosphate or myo-inositol 1,3,4,5,6-pentakisphosphate has not been identified, SDS-PAGE; Aspergillus niger [Vats 2005]
- x * 68000, recombinant enzyme, SDS-PAGE; Bifidobacterium pseudocatenulatum [Garcia-Mantrana 2016]
- x * 70000 + x * 90000, SDS-PAGE; Rattus norvegicus [Yang 1991]
- x * 72000, SDS-PAGE; Peniophora lycii [Lassen 2001]
- x * 75000, native protein, x * 51000, deglycosylated protein, SDS-PAGE; Cyberlindnera fabianii [Watanabe 2009]
- dimer (2 * 38000, SDS-PAGE); Zea mays [Hubel 1996, Laboure 1993]
- dimer (2 * 70000-72000, SDS-PAGE); Glycine max [Hegeman 2001]
- dimer (2 * 71000, SDS-PAGE); Peniophora lycii [Ullah 2003a]
- dimer (2 * 75850, gel filtration); Aspergillus niger [Weaver 2007]
- homodimer (dynamic light scattering, 2*92000); Aspergillus niger [Ullah 2008b]
- homopentamer (4 * 90000, SDS-PAGE, gel filtration); Thermothelomyces heterothallicus [Singh 2008]
- monomer (1 * 120000, SDS-PAGE); Rhizopus microsporus var. oligosporus [Casey 2004]
- monomer (1 * 42000); Escherichia coli [Vohra 2003]
- monomer (1 * 42000, SDS-PAGE); Escherichia coli [Greiner 1993]
- monomer (1 * 42000, recombinant His-tagged enzyme, SDS-PAGE); uncultured bacterium [Tan 2015]
- monomer (1 * 43000, SDS-PAGE, 1 * 46000, about, sequence calculation); Burkholderia sp. a13(2014) [Graminho 2015]
- monomer (1 * 44000, SDS-PAGE); Bacillus sp. (in: Bacteria) [Vohra 2003, Choi 2001]
- monomer (1 * 57000, phytase LP11 and LP12, SDS-PAGE); Lupinus albus [Greiner 2002]
- monomer (1 * 59000-60000, SDS-PAGE); Glycine max [Gibson 1988]
- monomer (1 * 62000, SDS-PAGE); Enterobacter sp. ACSS [Chanderman 2016]
- monomer (1 * 64000, phytase LP2, SDS-PAGE); Lupinus albus [Greiner 2002]
- monomer (1 * 66000, SDS-PAGE); Secale cereale [Greiner 1998]
- monomer (1 * 66000, deglycosylated recombinant enzyme, SDS-PAGE); Oryza sativa Japonica Group [Dionisio 2011]
- monomer (1 * 68000, SDS-PAGE); Avena sativa [Greiner 1999]
- monomer (1 * 71000, SDS-PAGE); Corylus avellana [Andriotis 2003]
- monomer (1 * 76000, SDS-PAGE); Aspergillus fumigatus [Rodriguez 2000]
- monomer (1 * 84000, SDS-PAGE); Aspergillus niger [Casey 2003]

Molecular weight:
- protein band with MW of 66000 Da and 123000 Da are detected in PI fraction. A protein band with MW 96000 Da is detected in PII fraction; Hordeum vulgare [Sung 2005]
- 100000 Da (strain 92); Aspergillus niger [Vohra 2003]
- 118400 Da (dynamic light scattering); Peniophora lycii [Ullah 2003a]
- 120000 Da (1 * 120000, SDS-PAGE); Rhizopus microsporus var. oligosporus [Casey 2004]
- 124000 Da (gel filtration); Rhizopus microsporus var. oligosporus [Casey 2004]
- 130000 Da (gel filtration); Glycine max [Hegeman 2001]
- 151700 Da (gel filtration); Aspergillus niger [Weaver 2007]
- 158000 Da (x * 158000, SDS-PAGE); Vigna radiata var. radiata [Maiti 1974]
- 183000 Da (homodimer, dynamic light scattering); Aspergillus niger [Ullah 2008b]
- 214000 Da; Aspergillus terreus [Vohra 2003]
- 32400 Da (phytase II, gel filtration); Cucurbita maxima [Goel 1979b]
- 36000 Da (molecular weight: 36 - 38 kDa); Bacillus subtilis [Fu 2008]
- 36500 Da; Bacillus subtilis [Fu 2008]
- 36500 Da (x * 36500, SDS-PAGE); Bacillus subtilis [Vohra 2003]
- 37500 Da; Brevundimonas sp. Gc-2-c [Huang 2009]
- 38000 Da (2 * 38000, SDS-PAGE); Zea mays [Hubel 1996, Laboure 1993]
- 40000 Da (SDS-PAGE); Bacillus sp. (in: Bacteria) [Rao 2008]
- 40000 Da (gel filtration); Bacillus sp. (in: Bacteria) [Vohra 2003]
- 41000 Da (SDS-PAGE); Bacillus subtilis [Farhat 2008]
- 41800 Da (deduced from cDNA); Bacillus subtilis [Farhat 2008]
- 42000 Da; Escherichia coli [Vohra 2003]
- 42000 Da (1 * 42000, SDS-PAGE); Escherichia coli [Greiner 1993]
- 42000 Da (about, gel filtration, recombinant His-tagged enzyme); uncultured bacterium [Tan 2015]
- 43000 Da (gel filtration); Escherichia coli [Greiner 1993]
- 44000 Da; Bacillus sp. (in: Bacteria) [Fu 2008]
- 44000 Da (1 * 44000, SDS-PAGE); Bacillus sp. (in: Bacteria) [Vohra 2003, Choi 2001]
- 44000 Da (gel filtration); Burkholderia sp. a13(2014) [Graminho 2015]
- 44000 Da (x * 44000, SDS-PAGE); Bacillus subtilis [Tye 2002]
- 45000 Da (SDS-PAGE); Yersinia intermedia, Pectobacterium wasabiae [Huang 2006, Shao 2008]
- 45000 Da (x * 45000, SDS-PAGE); Pseudomonas syringae [Cho 2003]
- 45200 Da (SDS-PAGE); Yersinia pestis [Huang 2008]
- 456000 Da (homopentamer, native PAGE); Thermothelomyces heterothallicus [Singh 2008]
- 46000 Da; Selenomonas ruminantium [Vohra 2003]
- 46000 Da (gel filtration); Bacillus sp. (in: Bacteria) [Choi 2001]
- 46100 Da (SDS-PAGE); Yersinia rohdei [Huang 2008]
- 46300 Da (deduced from amino acid sequence); Citrobacter amalonaticus [Luo 2007]
- 47000 Da (x * 47000, SDS-PAGE); Bacillus licheniformis, Citrobacter braakii [Tye 2002, Kim 2003]
- 48000 Da (predicted from cDNA); Pectobacterium wasabiae [Shao 2008]
- 49000 Da (SDS-PAGE, after deglycosylation); Citrobacter amalonaticus [Luo 2007]
- 490000 Da; Schwanniomyces occidentalis, Schwanniomyces castellii [Vohra 2003]
- 50000 Da (gel filtration); Glycine max [Gibson 1988]
- 51000 Da (x * 75000, native protein, x * 51000, deglycosylated protein, SDS-PAGE); Cyberlindnera fabianii [Watanabe 2009]
- 51200 Da (predicted from cDNA); Debaryomyces castellii [Ragon 2008]
- 53000 Da (mass spectrometry); Debaryomyces castellii [Ragon 2008]
- 54000 Da (x * 54000, SDS-PAGE); Ceriporia sp. [Lassen 2001]
- 56000 Da (phytase LP11 and LP12, gel filtration); Lupinus albus [Greiner 2002]
- 57000 Da (1 * 57000, phytase LP11 and LP12, SDS-PAGE); Lupinus albus [Greiner 2002]
- 59000 Da (x * 59000, SDS-PAGE); Agrocybe pediades, Ceriporia sp. [Lassen 2001]
- 60000-81000 Da; Penicillium caseoicolum [Vohra 2003]
- 62000 Da; Enterobacter sp. ACSS [Chanderman 2016]
- 62000 Da (x * 62000, SDS-PAGE); Trametes pubescens [Lassen 2001]
- 64000 Da; Wickerhamomyces anomalus [Vohra 2003]
- 64000 Da (1 * 64000, phytase LP2, SDS-PAGE); Lupinus albus [Greiner 2002]
- 65000 Da (SDS-PAGE); Peniophora lycii [Hoiberg-Nielsen 2006]
- 65000 Da (phytase LP2, gel filtration); Lupinus albus [Greiner 2002]
- 65000 Da (x * 65000, SDS-PAGE); Penicillium simplicissimum [Tseng 2000]
- 66000 Da (1 * 66000, SDS-PAGE); Secale cereale [Greiner 1998]
- 66000 Da (1 * 66000, deglycosylated recombinant enzyme, SDS-PAGE); Oryza sativa Japonica Group [Dionisio 2011]
- 66000 Da (SDS-PAGE); Aspergillus japonicus, Aspergillus niger [Promdonkoy 2009]
- 66000 Da (x * 66000, the enzyme may be a 3-phytase, EC 3.1.3.8, or a 6-phytase, EC 3.1.3.26. The product of the hydrolysis of myo-inositol hexakisphosphate i.e. myo-inositol 1,2,3,4,5-pentakisphosphate or myo-inositol 1,3,4,5,6-pentakisphosphate has not been identified, SDS-PAGE); Aspergillus niger [Vats 2005]
- 66500 Da (phytase IA, IB, IC and ID, gel filtration); Cucurbita maxima [Goel 1979b]
- 67000 Da (gel filtration); Secale cereale, Avena sativa [Greiner 1998, Greiner 1999]
- 68000 Da (1 * 68000, SDS-PAGE); Avena sativa [Greiner 1999]
- 70000 Da (x * 70000 + x * 90000, SDS-PAGE); Rattus norvegicus [Yang 1991]
- 700000 Da; Klebsiella aerogenes [Vohra 2003]
- 71000 Da (1 * 71000, SDS-PAGE); Corylus avellana [Andriotis 2003]
- 71000 Da (2 * 71000, SDS-PAGE); Peniophora lycii [Ullah 2003a]
- 71000 Da (gel filtration); Zea mays, Brassica napus [Hubel 1996, Kim 1987]
- 72000 Da (gel filtration); Corylus avellana [Andriotis 2003]
- 72000 Da (x * 72000, SDS-PAGE); Peniophora lycii [Lassen 2001]
- 75000 Da (x * 75000, native protein, x * 51000, deglycosylated protein, SDS-PAGE); Cyberlindnera fabianii [Watanabe 2009]
- 75850 Da (2 * 75850, gel filtration); Aspergillus niger [Weaver 2007]
- 76000 Da (1 * 76000, SDS-PAGE); Aspergillus fumigatus [Rodriguez 2000]
- 76000 Da (non-denaturing PAGE); Zea mays [Laboure 1993]
- 84000 Da (1 * 84000, SDS-PAGE); Aspergillus niger [Casey 2003]
- 85000-100000 Da; Aspergillus fumigatus, Aspergillus ficuum [Ullah 2000]
- 85000-100000 Da (strain NRRL 3135); Aspergillus niger [Vohra 2003]
- 87000 Da (gel filtration); Aspergillus niger [Casey 2003]
- 88000 Da (pH 8 phytase, gel filtration); Lilium longiflorum [Scott 1986]
- 90000 Da (SDS-PAGE); Aspergillus fumigatus, Thermothelomyces heterothallicus [Brinch-Pedersen 2006, Singh 2008]
- 90000 Da (x * 70000 + x * 90000, SDS-PAGE); Rattus norvegicus [Yang 1991]
- 92000 Da (non-denaturing PAGE); Aspergillus fumigatus [Rodriguez 2000]

References:
[Maiti 1974] Maiti, I.B.; Majumder, A.L.; Biswas, B.B. Purification and mode of action of phytase from Phaseolus aureus (1974), Phytochemistry, 13, 1047-1051.
[Hubel 1996] Hubel, F.; Beck, E. Maize root phytase. Purification, characterization, and localization of enzyme activity and its putative substrate (1996), Plant Physiol., 112, 1429-1436.
[Greiner 1998] Greiner, R.; Konietzny, U.; Jany, K.D. Purification and properties of a phytase from rye (1998), J. Food Biochem., 22, 143-161.
[Greiner 1999] Greiner, R.; Alminger, M.L. Purification and characterization of a phytate-degrading enzyme from germinated oat (Avena sativa) (1999), J. Sci. Food Agric., 79, 1453-1460.
[Greiner 1993] Greiner, R.; Konietzny, U.; Jany, K.D. Purification and characterization of two phytases from Escherichia coli (1993), Arch. Biochem. Biophys., 303, 107-113.
[Gibson 1988] Gibson, D.M.; Ullah, A.H.J. Purification and characterization of phytase from cotyledons of germinating soybean seeds (1988), Arch. Biochem. Biophys., 260, 503-513.
[Goel 1979b] Goel, M.; Sharma, C.B. Multiple forms of phytases in germinating cotyledons of Cucurbita maxima (1979), Phytochemistry, 18, 1939-1942.
[Kim 1987] Kim, H.; Eskin, N.A.M. Canola phytase: Isolation and characterization (1987), J. Food Sci., 52, 1353-1354.
[Scott 1986] Scott, J.J.; Loewus, F.A. A calcium-activated phytase from pollen of Lilium longiflorum (1986), Plant Physiol., 82, 333-335.
[Laboure 1993] Laboure, A.M.; Gagnon, J.; Lescure, A.M. Purification and characterization of a phytase (myo-inositol-hexakisphosphate phosphohydrolase) accumulated in maize (Zea mays) seedlings during germination (1993), Biochem. J., 295, 413-419.
[Yang 1991] Yang, W.J.; Matsuda, Y.; Sano, S.I.; Masutani, H.; Nakagawa, H. Purification and characterization of phytase from rat intestinal mucosa (1991), Biochim. Biophys. Acta, 1075, 75-82.
[Rodriguez 2000] Rodriguez, E.; Mullaney, E.J.; Lei, X.G. Expression of the Aspergillus fumigatus phytase gene in Pichia pastoris and characterization of the recombinant enzyme (2000), Biochem. Biophys. Res. Commun., 268, 373-378.
[Lassen 2001] Lassen, S.F.; Breinholt, J.; Ostergaard, P.R.; Brugger, R.; Bischoff, A.; Wyss, M.; Fuglsang, C.C. Expression, gene cloning, and characterization of five novel phytases from four basidiomycete fungi: Peniophora lycii, Agrocybe pediades, a Ceriporia sp., and Trametes pubescens (2001), Appl. Environ. Microbiol., 67, 4701-4707.
[Tomschy 2002] Tomschy, A.; Brugger, R.; Lehmann, M.; Svendsen, A.; Vogel, K.; Kostrewa, D.; Lassen, S.F.; Burger, D.; Kronenberger, A.; van Loon, A.P.; Pasamontes, L.; Wyss, M. Engineering of phytase for improved activity at low pH (2002), Appl. Environ. Microbiol., 68, 1907-1913.
[Tye 2002] Tye, A.J.; Siu, F.K.Y.; Leung, T.Y.C.; Lim, B.L. Molecular cloning and the biochemical characterization of two novel phytases from B. subtilis 168 and B. licheniformis (2002), Appl. Microbiol. Biotechnol., 59, 190-197.
[Ullah 2000] Ullah, A.H.; Sethumadhavan, K.; Lei, X.G.; Mullaney, E.J. Biochemical characterization of cloned Aspergillus fumigatus phytase (phyA) (2000), Biochem. Biophys. Res. Commun., 275, 279-285.
[Ullah 2002] Ullah, A.H.; Sethumadhavan, K.; Mullaney, E.J.; Ziegelhoffer, T.; Austin-Phillips, S. Cloned and expressed fungal phyA gene in alfalfa produces a stable phytase (2002), Biochem. Biophys. Res. Commun., 290, 1343-1348.
[Mullaney 2002] Mullaney, E.J.; Daly, C.B.; Kim, T.; Porres, J.M.; Lei, X.G.; Sethumadhavan, K.; Ullah, A.H. Site-directed mutagenesis of Aspergillus niger NRRL 3135 phytase at residue 300 to enhance catalysis at pH 4.0 (2002), Biochem. Biophys. Res. Commun., 297, 1016-1020.
[Ullah 2003a] Ullah, A.H.J.; Sethumadhavan, K. PhyA gene product of Aspergillus ficuum and Peniophora lycii produces dissimilar phytases (2003), Biochem. Biophys. Res. Commun., 303, 463-468.
[Oh 2001] Oh, B.C.; Chang, B.S.; Park, K.H.; Ha, N.C.; Kim, H.K.; Oh, B.H.; Oh, T.K. Calcium-dependent catalytic activity of a novel phytase from Bacillus amyloliquefaciens DS11 (2001), Biochemistry, 40, 9669-9676.
[Casey 2003] Casey, A.; Walsh, G. Purification and characterization of extracellular phytase from Aspergillus niger ATCC 9142 (2003), Bioresour. Technol., 86, 183-188.
[Kim 2003] Kim, H.W.; Kim, Y.O.; Lee, J.H.; Kim, K.K.; Kim, Y.J. Isolation and characterization of a phytase with improved properties from Citrobacter braakii (2003), Biotechnol. Lett., 25, 1231-1234.
[Vohra 2003] Vohra, A.; Satyanarayana, T. Phytases: microbial sources, production, purification, and potential biotechnological applications (2003), Crit. Rev. Biotechnol., 23, 29-60.
[Cho 2003] Cho, J.S.; Lee, C.W.; Kang, S.H.; Lee, J.C.; Bok, J.D.; Moon, Y.S.; Lee, H.G.; Kim, S.C.; Choi, Y.J. Purification and characterization of a phytase from Pseudomonas syringae MOK1 (2003), Curr. Microbiol., 47, 290-294.
[Tomschy 2000a] Tomschy, A.; Wyss, M.; Kostrewa, D.; Vogel, K.; Tessier, M.; Hofer, S.; Burgin, H.; Kronenberger, A.; Remy, R.; van Loon, A.P.; Pasamontes, L. Active site residue 297 of Aspergillus niger phytase critically affects the catalytic properties (2000), FEBS Lett., 472, 169-172.
[Tseng 2000] Tseng, Y.H.; Fang, T.J.; Tseng, S.M. Isolation and characterization of a novel phytase from Penicillium simplicissimum (2000), FEMS Microbiol. Rev., 45, 121-127.
[Greiner 2002] Greiner, R. Purification and characterization of three phytases from germinated lupine seeds (Lupinus albus var. amiga) (2002), J. Agric. Food Chem., 50, 6858-6864.
[Casey 2004] Casey, A.; Walsh, G. Identification and characterization of a phytase of potential commercial interest (2004), J. Biotechnol., 110, 313-322.
[Jermutus 2001] Jermutus, L.; Tessier, M.; Pasamontes, L.; van Loon, A.P.; Lehmann, M. Structure-based chimeric enzymes as an alternative to directed enzyme evolution: phytase as a test case (2001), J. Biotechnol., 85, 15-24.
[Choi 2001] Choi, Y.M.; Suh, H.J.; Kim, J.M. Purification and properties of extracellular phytase from Bacillus sp. KHU-10 (2001), J. Protein Chem., 20, 287-292.
[Andriotis 2003] Andriotis, V.M.; Ross, J.D. Isolation and characterisation of phytase from dormant Corylus avellana seeds (2003), Phytochemistry, 64, 689-699.
[Hegeman 2001] Hegeman, C.E.; Grabau, E.A. A novel phytase with sequence similarity to purple acid phosphatases is expressed in cotyledons of germinating soybean seedlings (2001), Plant Physiol., 126, 1598-1608.
[Tomschy 2000b] Tomschy, A.; Tessier, M.; Wyss, M.; Brugger, R.; Broger, C.; Schnoebelen, L.; van Loon, A.P.; Pasamontes, L. Optimization of the catalytic properties of Aspergillus fumigatus phytase based on the three-dimensional structure (2000), Protein Sci., 9, 1304-1311.
[Garrett 2004] Garrett, J.B.; Kretz, K.A.; O'Donoghue, E.; Kerovuo, J.; Kim, W.; Barton, N.R.; Hazlewood, G.P.; Short, J.M.; Robertson, D.E.; Gray, K.A. Enhancing the thermal tolerance and gastric performance of a microbial phytase for use as a phosphate-mobilizing monogastric-feed supplement (2004), Appl. Environ. Microbiol., 70, 3041-3046.
[Sung 2005] Sung, H.G.; Shin, H.T.; Ha, J.K.; Lai, H.L.; Cheng, K.J.; Lee, J.H. Effect of germination temperature on characteristics of phytase production from barley (2005), Bioresour. Technol., 96, 1297-1303.
[Vats 2005] Vats, P.; Banerjee, U.C. Biochemical characterisation of extracellular phytase (myo-inositol hexakisphosphate phosphohydrolase) from a hyper-producing strain of Aspergillus niger van Teighem (2005), J. Ind. Microbiol. Biotechnol., 32, 141-147.
[Kim 2006] Kim, T.; Mullaney, E.J.; Porres, J.M.; Roneker, K.R.; Crowe, S.; Rice, S.; Ko, T.; Ullah, A.H.; Daly, C.B.; Welch, R.; Lei, X.G. Shifting the pH profile of Aspergillus niger PhyA phytase to match the stomach pH enhances its effectiveness as an animal feed additive (2006), Appl. Environ. Microbiol., 72, 4397-4403.
[Weaver 2007] Weaver, J.D.; Mullaney, E.J.; Lei, X.G. Altering the substrate specificity site of Aspergillus niger PhyB shifts the pH optimum to pH 3.2 (2007), Appl. Microbiol. Biotechnol., 76, 117-122.
[Huang 2006] Huang, H.; Luo, H.; Yang, P.; Meng, K.; Wang, Y.; Yuan, T.; Bai, Y.; Yao, B. A novel phytase with preferable characteristics from Yersinia intermedia (2006), Biochem. Biophys. Res. Commun., 350, 884-889.
[Hoiberg-Nielsen 2006] Hoiberg-Nielsen, R.; Fuglsang, C.C.; Arleth, L.; Westh, P. Interrelationships of glycosylation and aggregation kinetics for Peniophora lycii phytase (2006), Biochemistry, 45, 5057-5066.
[Luo 2007] Luo, H.; Huang, H.; Yang, P.; Wang, Y.; Yuan, T.; Wu, N.; Yao, B.; Fan, Y. A novel phytase appA from Citrobacter amalonaticus CGMCC 1696: gene cloning and overexpression in Pichia pastoris (2007), Curr. Microbiol., 55, 185-192.
[Brinch-Pedersen 2006] Brinch-Pedersen, H.; Hatzack, F.; Stoeger, E.; Arcalis, E.; Pontopidan, K.; Holm, P.B. Heat-stable phytases in transgenic wheat (Triticum aestivum L.): deposition pattern, thermostability, and phytate hydrolysis (2006), J. Agric. Food Chem., 54, 4624-4632.
[Ragon 2008] Ragon, M.; Neugnot-Roux, V.; Chemardin, P.; Moulin, G.; Boze, H. Molecular gene cloning and overexpression of the phytase from Debaryomyces castellii CBS 2923 (2008), Protein Expr. Purif., 58, 275-283.
[Fu 2008] Fu, S.; Sun, J.; Qian, L.; Li, Z. Bacillus phytases: present scenario and future perspectives (2008), Appl. Biochem. Biotechnol., 151, 1-8.
[Huang 2009] Huang, H.; Shi, P.; Wang, Y.; Luo, H.; Shao, N.; Wang, G.; Yang, P.; Yao, B. Gene diversity of beta-propeller phytase in the intestinal contents of grass carp insight into the major phosphorus release from phytate in nature (2009), Appl. Environ. Microbiol., 75, 1508-1516.
[Huang 2008] Huang, H.; Luo, H.; Wang, Y.; Fu, D.; Shao, N.; Wang, G.; Yang, P.; Yao, B. A novel phytase from Yersinia rohdei with high phytate hydrolysis activity under low pH and strong pepsin conditions (2008), Appl. Microbiol. Biotechnol., 80, 417-426.
[Promdonkoy 2009] Promdonkoy, P.; Tang, K.; Sornlake, W.; Harnpicharnchai, P.; Kobayashi, R.S.; Ruanglek, V.; Upathanpreecha, T.; Vesaratchavest, M.; Eurwilaichitr, L.; Tanapongpipat, S. Expression and characterization of Aspergillus thermostable phytases in Pichia pastoris (2009), FEMS Microbiol. Lett., 290, 18-24.
[Ullah 2008b] Ullah, A.H.; Sethumadhavan, K.; Mullaney, E.J. Unfolding and refolding of Aspergillus niger PhyB phytase: role of disulfide bridges (2008), J. Agric. Food Chem., 56, 8179-8183.
[Rao 2008] Rao, D.E.; Rao, K.V.; Reddy, V.D. Cloning and expression of Bacillus phytase gene (phy) in Escherichia coli and recovery of active enzyme from the inclusion bodies (2008), J. Appl. Microbiol., 105, 1128-1137.
[Singh 2008] Singh, B.; Satyanarayana, T. Phytase production by Sporotrichum thermophile in a cost-effective cane molasses medium in submerged fermentation and its application in bread (2008), J. Appl. Microbiol., 105, 1858-1865.
[Shao 2008] Shao, N.; Huang, H.; Meng, K.; Luo, H.; Wang, Y.; Yang, P.; Yao, B. Cloning, expression, and characterization of a new phytase from the phytopathogenic bacterium Pectobacterium wasabiae DSMZ 18074 (2008), J. Microbiol. Biotechnol., 18, 1221-1226.
[Farhat 2008] Farhat, A.; Chouayekh, H.; Ben Farhat, M.; Bouchaala, K.; Bejar, S. Gene cloning and characterization of a thermostable phytase from Bacillus subtilis US417 and assessment of its potential as a feed additive in comparison with a commercial enzyme (2008), Mol. Biotechnol., 40, 127-135.
[Watanabe 2009] Watanabe, T.; Ikeda, H.; Masaki, K.; Fujii, T.; Iefuji, H. Cloning and characterization of a novel phytase from wastewater treatment yeast Hansenula fabianii J640 and expression in Pichia pastoris (2009), J. Biosci. Bioeng., 108, 225-230.
[Fu 2011] Fu, D.; Li, Z.; Huang, H.; Yuan, T.; Shi, P.; Luo, H.; Meng, K.; Yang, P.; Yao, B. Catalytic efficiency of HAP phytases is determined by a key residue in close proximity to the active site (2011), Appl. Microbiol. Biotechnol., 90, 1295-1302.
[Dionisio 2011] Dionisio, G.; Madsen, C.; Holm, P.; Welinder, K.; Jorgensen, M.; Stoger, E.; Arcalis, E.; Brinch-Pedersen, H. Cloning and characterization of purple acid phosphatase phytases from wheat, barley, maize, and rice (2011), Plant Physiol., 156, 1087-1100.
[Ariza 2013] Ariza, A.; Moroz, O.V.; Blagova, E.V.; Turkenburg, J.P.; Waterman, J.; Roberts, S.M.; Vind, J.; Sj?holm, C.; Lassen, S.F.; De Maria, L.; Glitsoe, V.; Skov, L.K.; Wilson, K.S. Degradation of phytate by the 6-phytase from Hafnia alvei: a combined structural and solution study (2013), PLoS ONE, 8, e65062.
[Chanderman 2016] Chanderman, A.; Puri, A.; Permaul, K.; Singh, S. Production, characteristics and applications of phytase from a rhizosphere isolated Enterobacter sp. ACSS (2016), Bioprocess Biosyst. Eng., 39, 1577-1587 .
[Pal Roy 2017] Pal Roy, M.; Datta, S.; Ghosh, S. A novel extracellular low-temperature active phytase from Bacillus aryabhattai RS1 with potential application in plant growth (2017), Biotechnol. Prog., 33, 633-641 .
[Garcia-Mantrana 2016] Garcia-Mantrana, I.; Yebra, M.J.; Haros, M.; Monedero, V. Expression of bifidobacterial phytases in Lactobacillus casei and their application in a food model of whole-grain sourdough bread (2016), Int. J. Food Microbiol., 216, 18-24 .
[Yu 2015] Yu, P.; Wang, X.T.; Liu, J.W. Purification and characterization of a novel cold-adapted phytase from Rhodotorula mucilaginosa strain JMUY14 isolated from Antarctic (2015), J. Basic Microbiol., 55, 1029-1039 .
[Kim 2015] Kim, B.H.; Lee, J.Y.; Lee, P.C. Purification, sequencing and evaluation of a divergent phytase from Penicillium oxalicum KCTC6440 (2015), J. Gen. Appl. Microbiol., 61, 117-123 .
[Graminho 2015] Graminho, E.R.; Takaya, N.; Nakamura, A.; Hoshino, T. Purification, biochemical characterization, and genetic cloning of the phytase produced by Burkholderia sp. strain a13 (2015), J. Gen. Appl. Microbiol., 61, 15-23 .
[Tan 2015] Tan, H.; Wu, X.; Xie, L.; Huang, Z.; Gan, B.; Peng, W. Cloning, overexpression, and characterization of a metagenome-derived phytase with optimal activity at low pH (2015), J. Microbiol. Biotechnol., 25, 930-935 .
[Tan 2016] Tan, H.; Miao, R.; Liu, T.; Cao, X.; Wu, X.; Xie, L.; Huang, Z.; Peng, W.; Gan, B. Enhancing the thermal resistance of a novel acidobacteria-derived phytase by engineering of disulfide bridges (2016), J. Microbiol. Biotechnol., 26, 1717-1722 .
[Mootapally 2016] Mootapally, C.; Nathani, N.; Patel, A.; Jakhesara, S.; Joshi, C. Mining of ruminant microbial phytase (RPHY1) from metagenomic data of Mehsani buffalo breed identification, gene cloning, and characterization (2016), J. Mol. Microbiol. Biotechnol., 26, 252-260 .
[Fakhravar 2018] Fakhravar, A.; Hesampour, A. Rational design-based engineering of a thermostable phytase by site-directed mutagenesis (2018), Mol. Biol. Rep., 45, 2053-2061 .
[Demir 2018] Demir, Y.; Dikbas, N.; Beydemir, S. Purification and biochemical characterization of phytase enzyme from Lactobacillus coryniformis (MH121153) (2018), Mol. Biotechnol., 60, 783-790 .
[Pal Roy 2016] Pal Roy, M.; Mazumdar, D.; Dutta, S.; Saha, S.P.; Ghosh, S. Cloning and expression of phytase appA gene from Shigella sp. CD2 in Pichia pastoris and comparison of properties with recombinant enzyme expressed in E. coli (2016), PLoS ONE, 11, e0145745 .
[Lee 2015] Lee, S.; Cho, J.; Bok, J.; Kang, S.; Choi, Y.; Lee, P. Characterization, gene cloning, and sequencing of a fungal phytase, PhyA, from Penicillium oxalicum PJ3 (2015), Prep. Biochem. Biotechnol., 45, 336-347 .
[Niu 2017] Niu, C.; Yang, P.; Luo, H.; Huang, H.; Wang, Y.; Yao, B. Engineering the residual side chains of HAP phytases to improve their pepsin resistance and catalytic efficiency (2017), Sci. Rep., 7, 42133 .